Rtn4r: innate immunity interactions
Curated in InnateDB. Organism: Mus musculus.

Rtn4r interacts with Mag (physical association). pull down, PMID 12089450; solid phase assay, PMID 12089450; affinity technology, PMID 12089450